panx2 (ZFIN:ZDB-GENE-050419-55)
Organism: Danio rerio
Type: Gene Ontology causal activity model

Other statements:
- panx2 (located in cytoplasmic vesicle) [PMID 22922822]